Dimethylallyl diphosphate biosynthesis in Yersinia pseudotuberculosis serotype I (strain IP32953)

Class: Isoprenoid biosynthesis

Sub-pathway: dimethylallyl diphosphate from (2E)-4-hydroxy-3-methylbutenyl diphosphate
Step 1 of 1: 4-hydroxy-3-methylbut-2-enyl diphosphate reductase, gene ispH (YPTB0620), UniProt Q66ES1, EC 1.17.7.4
  isopentenyl diphosphate + 2 oxidized [2Fe-2S]-[ferredoxin] + H2O = (2E)-4-hydroxy-3-methylbut-2-enyl diphosphate + 2 reduced [2Fe-2S]-[ferredoxin] + 2 H(+) [RHEA:24488]
  dimethylallyl diphosphate + 2 oxidized [2Fe-2S]-[ferredoxin] + H2O = (2E)-4-hydroxy-3-methylbut-2-enyl diphosphate + 2 reduced [2Fe-2S]-[ferredoxin] + 2 H(+) [RHEA:24825]
  Cofactors: [4Fe-4S] cluster
  Evidence for the pathway: by sequence model
